Candidate Homo sapiens genes, from OCR of the figure and alias matching: METTL3, YTHDF2, FMR1

Caption: Proposed model of curcumin inhibiting PCa progression via regulation of m6A-modified circ0030568-FMR1 pathway. PCa, prostate cancer
Paper: Anti-cancer role of curcumin in prostate cancer cells via regulation of m6A-modified circ0030568-FMR1 signaling pathway. Xiaoxiao Sun, et al. Transl Androl Urol. 2024 Nov 28;13(11). PMC11650353, F7
Pathway figure: Proposed model of curcumin inhibiting PCa progression via regulation of m6A-modified circ0030568-FMR1 pathway
